IscR regulon
Desulfuromonas acetoxidans DSM 684, RegPrecise 3

Biological process: Iron-sulfur cluster biogenesis
Effector: Iron-sulfur cluster redox state
Regulator family: Rrf2
Regulator locus tag: Dace_1030
Regulog: IscR - Desulfuromonadales
Regulator type: Transcription factor
Regulation mode: activator (repressor)
Size: 3 genes in 1 operons
Method: comparative genomics reconstruction; positions are relative to the first gene's start codon

Regulated operons:
Operon cysE-iscR-iscS
  Site: ATAGTTGACAGTTATGCTCAGGAAT at -47 (score 6)
  cysE (Dace_1031): Serine acetyltransferase (EC 2.3.1.30)
  iscR (Dace_1030): Iron-sulfur cluster regulator IscR
  iscS (Dace_1029): Cysteine desulfurase (EC 2.8.1.7), IscS subfamily
